Ortholog: DNA-directed RNA polymerase II subunit RPB4
KEGG ortholog K03012
Symbol: RPB4, POLR2D

## Pathways
- RNA polymerase (map03020)
- Nucleotide excision repair (map03420)
- Huntington disease (map05016)

## Functional classification
- KEGG Orthology (KO) > Brite Hierarchies > Protein families: genetic information processing > Transcription machinery
- KEGG Orthology (KO) > Brite Hierarchies > Protein families: genetic information processing > DNA repair and recombination proteins
- Transcription machinery > Eukaryotic type > RNA polymerase II system > RNA polymerase II > Pol II specific subunits
- DNA repair and recombination proteins > Eukaryotic type > SSBR (single strand breaks repair) > NER (nucleotide excision repair) > TCR (transcription coupled repair) factors > DNA-directed RNA polymerase II complex
- RNA polymerases [br01611.html] > RNA polymerases in prokaryotes and eukaryotes

## Genes in model organisms
- Homo sapiens (human): POLR2D
- Mus musculus (house mouse): Polr2d
- Drosophila melanogaster (fruit fly): Polr2D
- Caenorhabditis elegans (nematode): rpb-4
- Saccharomyces cerevisiae (budding yeast): RPB4
- Arabidopsis thaliana (thale cress): NRPB4
- Rattus norvegicus (rat): Polr2d
- Danio rerio (zebrafish): polr2d
- Schizosaccharomyces pombe (fission yeast): rpb4
- Oryza sativa japonica (Japanese rice): 4328083, 4330570

## References
- Khazak V et al. Analysis of the interaction of the novel RNA polymerase II (pol II) subunit hsRPB4 with its partner hsRPB7 and with pol II. Mol Cell Biol 18:1935-45 (1998) PMID:9528765
- Kershnar E et al. Immunoaffinity purification and functional characterization of human transcription factor IIH and RNA polymerase II from clonal cell lines that conditionally express epitope-tagged subunits of the multiprotein complexes. J Biol Chem 273:34444-53 (1998) PMID:9852112
- Li S and Smerdon MJ. Rpb4 and Rpb9 mediate subpathways of transcription-coupled DNA repair in Saccharomyces cerevisiae. EMBO J 21:5921-9 (2002) doi:10.1093/emboj/cdf589
